Pathway: Carbohydrate metabolism
Organism: Agrobacterium fabrum (strain C58 / ATCC 33970) (Agrobacterium tumefaciens (strain C58))

Class: Carbohydrate metabolism

Member: D-altritol 5-dehydrogenase, gene Atu3163, UniProt A9CES3, EC 1.1.1.407
  D-altritol + NAD(+) = keto-D-tagatose + NADH + H(+) [RHEA:51708] PMID:26472925
  Cofactors: Zn(2+)
  Function: Involved in D-altritol catabolism. Catalyzes the oxidation of D-altritol to D-tagatose.
  Evidence for the pathway: experimental (PMID:26472925)
Member: Galactitol 2-dehydrogenase, gene Atu3164, UniProt A9CES4, EC 1.1.1.16, 1.1.1.-
  galactitol + NAD(+) = keto-D-tagatose + NADH + H(+) [RHEA:20685] PMID:26472925
  keto-D-fructose + NADH + H(+) = D-sorbitol + NAD(+) [RHEA:33031] PMID:26472925
  Function: Involved in galactitol catabolism. Catalyzes the oxidation of galactitol to D-tagatose. Can also catalyze the oxidation of D-sorbitol to D-fructose.
  Evidence for the pathway: experimental (PMID:26472925)
Member: Tagatose kinase, gene Atu3166, UniProt A9CES5, EC 2.7.1.101
  keto-D-tagatose + ATP = keto-D-tagatose 6-phosphate + ADP + H(+) [RHEA:15513] PMID:26472925
  Function: Involved in galactitol and D-altritol catabolism. Catalyzes the phosphorylation of D-tagatose to D-tagatose 6-phosphate.
  Evidence for the pathway: experimental (PMID:26472925)
Member: D-tagatose 6-phosphate 4-epimerase, gene Atu3167, UniProt A9CES6, EC 5.1.3.40
  keto-D-tagatose 6-phosphate = keto-D-fructose 6-phosphate [RHEA:51712] PMID:26472925
  Evidence for the pathway: experimental (PMID:26472925)
